GltR regulon
Paenibacillus sp. JDR-2, RegPrecise 3

Biological process: unknown
Regulator family: LysR
Regulator locus tag: Pjdr2_3123
Regulog: GltR - Bacillales
Regulator type: Transcription factor
Regulation mode: repressor (activator)
Size: 3 genes in 3 operons
Method: comparative genomics reconstruction; positions are relative to the first gene's start codon

Regulated operons:
- gltR. Site: GATATCATTTTTTCAGATATT at -50 (score 5.4). Genes: gltR (Pjdr2_3123): Transcriptional regulator, LysR family.
- yrpB. Site: GCTATCTCTTTTCGGGATAGC at -111 (score 5.3). Genes: yrpB (Pjdr2_3122): Probable nitronate monooxygenase (EC 1.13.12.16).
- Pjdr2_3124. Site: AATATCTGAAAAAATGATATC at -101 (score 5.4). Genes: Pjdr2_3124: Major facilitator (MFS) superfamily protein.
